Olfr692 (MGI:MGI:3030526)
GO-CAM causal activity model. Organism: Mus musculus.

Annotated activities:
- Or52w1 acts causally upstream of or within sensory perception of smell [PMID 14611657]
- Or52w1 acts causally upstream of or within G protein-coupled receptor signaling pathway [PMID 14611657]
- Or52w1 has olfactory receptor activity [PMID 14611657]
Other statements:
- Or52w1 (located in membrane) [PMID 14611657]